Cholesterol‐Associated Steatohepatitis in the Development of NASH
Role of Cholesterol‐Associated Steatohepatitis in the Development of NASH . Christian L. Horn, et al. Hepatol Commun. 2022 Jan;6(1):12-35. PMC8710790, F2

Cholesterol trafficking through the hepatocyte. (A) Cholesterol uptake and synthesis. Dietary cholesterol is absorbed in the jejunal mucosa through NPC1L1, incorporated into chylomicrons (CMs), and reaches the liver in CM remnants. CM remnants are taken up by the liver through interaction of the apoE protein on the CM remnant and LDLR on hepatocytes, which also binds to circulating LDL particles through interaction with apoB‐100 on the LDL surface. After binding to the LDLR, the complex undergoes receptor‐mediated endocytosis, processing through the late endosome/lysosome compartment, and transport into the metabolically active pool of cholesterol in the cytosol through NPC1. CE taken from HDL particles are selectively transported into the cytosol through SR‐B1, followed by hydrolysis through nCEH to join the metabolically active pool of cholesterol in the cytosol. Cholesterol can also be taken up from bile through NPC1L1 on the canalicular membrane of hepatocytes, when cells are deprived of cholesterol. Finally, cholesterol can also be synthesized de novo through the HMGCoAR, which is tightly regulated by SREBP‐2, the principal transcriptional activator of HMGCoAR. (B) Cholesterol secretion and excretion. Transport of cholesterol out of the cell is performed primarily through members of a superfamily of ABC transporters that use ATP to transport lipids across membranes. ABCA1 is a transmembrane protein present on the basolateral plasma membrane of hepatocytes that removes lipids from the cell membrane to an extracellular acceptor apolipoprotein ApoA‐I. ABCA1 interacts with lipid‐free apoA‐1 to generate nascent HDL particles, promoting cholesterol efflux from the cell. On the canalicular membrane of hepatocytes, ABCG5 and ABCG8 form a heterodimer that functions to excrete sterols into the bile. Cholesterol may also be secreted into the circulation in the form of VLDL particles. Finally, cholesterol may be converted to bile acids and excreted into bile through BSEP, an ABC transporter (ABCB11) located on the canalicular membrane of hepatocytes. In the classical pathway, the rate‐limiting step for cholesterol conversion into bile acid is the microsomal cytochrome P450 CYP7A1, which results in 7‐hydroxycholesterol; however, alternative pathways include the mitochondrial CYP27A enzyme and 25‐hydroxylase enzyme, forming 27‐hydroxycholesterol or 25‐hydroxycholesterol, respectively. (C) Hepatocyte LD. The LD membrane consists of a monolayer of phospholipids, and FC and is covered with proteins, including perilipins. The interior of the LD consists of triglycerides and CEs. When the concentration of FC within the LD membrane exceeds the saturation threshold, FC can precipitate as cholesterol crystals in the periphery of the LD. Abbreviations: apoA‐1, apolipoprotein A‐1; apoB‐100, apolipoprotein B‐100; apoE, apolipoprotein E; BA, bile acid; CM, chylomicron; CoA, coenzyme A; NPC1, Niemann‐Pick type C1.

Possible Homo sapiens genes, matched automatically to the figure's text: ACAT2, NPC1, NPC1L1, APOA1, ABCG8, ABCG5, ABCA1
Possible Mus musculus genes, matched automatically to the figure's text: Acat2, Npc1, Npc1l1, Apoa1, Abcg8, Abcg5, Abca1
